JWS Online model machado1

The SBML for this model was obtained from the BioModels database (BioModels ID: BIOMD0000000565) Biomodels notes: Figure 4 of the reference paper has been reproduced here. Note that the difference in the y-axis measure is due to the difference in units. The y-axis is in mmol/L in the model, whereas it is in g/L in the paper. The model as such reproduces the Mutant_0 condition. To simulate the Mutant_1 and Mutant_2 condition, do the following. Mutant_1 - set rmaxACCOAC = 0.4634 Mutant_2 - set rmaxACCOAC = 0.4634; rmaxPK = 0.6113150258 JWS Online curation: This model was curated by reproducing the figures as described in the BioModels Notes. No additional changes were made.

| Name | Definition | |
|---|---|---|
| — | 0.001 mole | |
| — | 0.001 mole litre^(-1.0) | |
| — | 1.0 second^(-1.0) | |
| — | 0.001 mole litre^(-1.0) second^(-1.0) | |
| — | 1000.0 mole^(-1.0) litre second^(-1.0) | |
| — | 1.0 dimensionless |
| Id | Name | Spatial dimensions | Size | |
|---|---|---|---|---|
| cytosol | — | 3.0 | 1.0 | |
| extracellular | — | 3.0 | 65.0 |
| Id | Name | Initial quantity | Compartment | Fixed | |
|---|---|---|---|---|---|
| accoa | — | 1.0 | cytosol | ✘ | |
| cdhap | Dihydroxyacetonephosphate | 0.167 | cytosol | ✘ | |
| ce4p | Erythrose-4-phosphate | 0.098 | cytosol | ✘ | |
| cf6p | Fructose-6-Phosphate | 0.6 | cytosol | ✘ | |
| cfdp | Fructose-1,6-bisphosphate | 0.272 | cytosol | ✘ | |
| cg1p | Glucose-1-Phosphate | 0.653 | cytosol | ✘ | |
| cg6p | Glucose-6-Phosphate | 3.48 | cytosol | ✘ | |
| cgap | Glyceraldehyde-3-Phosphate | 0.218 | cytosol | ✘ | |
| cglcex | Extracellular Glucose | 55.5 | extracellular | ✘ | |
| cpep | Phosphoenol pyruvate | 2.67 | cytosol | ✘ | |
| cpg | 6-Phosphogluconate | 0.808 | cytosol | ✘ | |
| cpg2 | 2-Phosphoglycerate | 0.399 | cytosol | ✘ | |
| cpg3 | 3-Phosphoglycerate | 2.13 | cytosol | ✘ | |
| cpgp | 1,3-diphosphosphoglycerate | 0.008 | cytosol | ✘ | |
| cpyr | Pyruvate | 2.67 | cytosol | ✘ | |
| crib5p | Ribose-5-phosphate | 0.398 | cytosol | ✘ | |
| cribu5p | Ribulose-5-phosphate | 0.111 | cytosol | ✘ | |
| csed7p | sedoheptulose-7-phosphate | 0.276 | cytosol | ✘ | |
| cur | — | 0.0 | cytosol | ✘ | |
| cur_ext | — | 0.0 | extracellular | ✘ | |
| cxyl5p | Xylulose-5-phosphate | 0.138 | cytosol | ✘ | |
| fer | — | 0.0 | cytosol | ✘ | |
| fer_ext | — | 271.5 | extracellular | ✘ | |
| fercoa | — | 0.0 | cytosol | ✘ | |
| ferdicoa | — | 0.0 | cytosol | ✘ | |
| malcoa | — | 1.0 | cytosol | ✘ |

| Definition |
|---|
| Id | Name | Objective coefficient | Reaction Equation and Kinetic Law | Flux bounds | |
|---|---|---|---|---|---|
| ACCOAC | — | accoa > malcoa cytosol * rmaxACCOAC * accoa / (K_ACCOAC_accoa * (1 + malcoa / Ki_ACCOAC_malcoa) + accoa) | |||
| CURS | — | fercoa + ferdicoa > cur E_CURS * kcat_CURS * (fercoa / (Km_CURS_fercoa + fercoa)) * (ferdicoa / (Km_CURS_ferdicoa + ferdicoa)) | |||
| CUR_t | — | cur = cur_ext cytosol * k_CUR_t * (cur - cur_ext / Keq_CUR_t) | |||
| DCS | — | fercoa + malcoa > ferdicoa E_DCS * kcat_DCS * (pow(fercoa, n_DCS_fercoa) / (pow(Km_DCS_fercoa, n_DCS_fercoa) + pow(fercoa, n_DCS_fercoa))) * (malcoa / (Km_DCS_malcoa + malcoa)) | |||
| EX_CUR | — | cur_ext > ∅ extracellular * Dil * cur_ext | |||
| EX_FER | — | ∅ > fer_ext extracellular * Dil * (cfeed_fer - fer_ext) | |||
| FER_t | — | fer_ext = fer extracellular * k_FER_t * (fer_ext - fer / Keq_FER_t) | |||
| R4CL | — | fer > fercoa E_4CL * kcat_4CL * fer / (Km_4CL + fer) | |||
| Synth3 | Synthesis 3 | accoa > ∅ cytosol * rmaxSynth3 * accoa / (KSynth3accoa + accoa) | |||
| Synth4 | Synthesis 4 | malcoa > ∅ cytosol * rmaxSynth4 * malcoa / (KSynth4malcoa + malcoa) | |||
| vACCOA | ACCOA dilution | accoa = ∅ cytosol * Dil * accoa | |||
| vALDO | Aldolase | cfdp = cdhap + cgap cytosol * rmaxALDO * (cfdp - cgap * cdhap / kALDOeq) / (kALDOfdp + cfdp + kALDOgap * cdhap / (kALDOeq * VALDOblf) + kALDOdhap * cgap / (kALDOeq * VALDOblf) + cfdp * cgap / kALDOgapinh + cgap * cdhap / (VALDOblf * kALDOeq)) | |||
| vCUR | CUR dilution | cur = ∅ cytosol * Dil * cur | |||
| vDAHPS | DAHP synthesis | ce4p + cpep > ∅ cytosol * rmaxDAHPS * pow(ce4p, nDAHPSe4p) * pow(cpep, nDAHPSpep) / ((KDAHPSe4p + pow(ce4p, nDAHPSe4p)) * (KDAHPSpep + pow(cpep, nDAHPSpep))) | |||
| vDHAP | DHAP degradation | cdhap = ∅ cytosol * Dil * cdhap | |||
| vE4P | E4P dilution | ce4p = ∅ cytosol * Dil * ce4p | |||
| vENO | Enolase | cpg2 = cpep cytosol * rmaxENO * (cpg2 - cpep / KENOeq) / (KENOpg2 * (1 + cpep / KENOpep) + cpg2) | |||
| vEXTER | Extracellular glucose kinetics | ∅ > cglcex extracellular * Dil * (cfeed_glc - cglcex) | |||
| vFER | FER dilution | fer = ∅ cytosol * Dil * fer | |||
| vFERCOA | FERCOA dilution | fercoa = ∅ cytosol * Dil * fercoa | |||
| vFERDICOA | FERDICOA dilution | ferdicoa = ∅ cytosol * Dil * ferdicoa | |||
| vG1PAT | Glucose-1-phosphate adenyltransferase | cg1p > ∅ cytosol * rmaxG1PAT * cg1p * catp * (1 + pow(cfdp / KG1PATfdp, nG1PATfdp)) / ((KG1PATatp + catp) * (KG1PATg1p + cg1p)) | |||
| vG3PDH | Glycerol-3-phosphate dehydrogenase | cdhap > ∅ cytosol * rmaxG3PDH * cdhap / (KG3PDHdhap + cdhap) | |||
| vG6P | G6P degradation | cg6p = ∅ cytosol * Dil * cg6p | |||
| vG6PDH | Glucose-6-phosphate dehydrogenase | cg6p > cpg cytosol * rmaxG6PDH * cg6p * cnadp / ((cg6p + KG6PDHg6p) * (1 + cnadph / KG6PDHnadphg6pinh) * (KG6PDHnadp * (1 + cnadph / KG6PDHnadphnadpinh) + cnadp)) | |||
| vGAP | GAP degradation | cgap = ∅ cytosol * Dil * cgap | |||
| vGAPDH | Glyceraldehyde-3-phosphate dehydrogenase | cgap = cpgp cytosol * rmaxGAPDH * (cgap * cnad - cpgp * cnadh / KGAPDHeq) / ((KGAPDHgap * (1 + cpgp / KGAPDHpgp) + cgap) * (KGAPDHnad * (1 + cnadh / KGAPDHnadh) + cnad)) | |||
| vGLP | GLP dilution | cg1p = ∅ cytosol * Dil * cg1p | |||
| vMALCOA | MALCOA dilution | malcoa = ∅ cytosol * Dil * malcoa | |||
| vMURSyNTH | Mureine synthesis | {2.0}cf6p > ∅ cytosol * rmaxMurSynth | |||
| vMethSynth | Methionine synthesis | ∅ > cpyr cytosol * rmaxMetSynth | |||
| vPDH | Pyruvate dehydrogenase | cpyr > accoa cytosol * rmaxPDH * pow(cpyr, nPDH) / (KPDHpyr * (1 + accoa / Ki_PDH_accoa) + pow(cpyr, nPDH)) | |||
| vPEP | PEP degradation | cpep = ∅ cytosol * Dil * cpep | |||
| vPFK | Phosphofructokinase | cf6p > cfdp cytosol * rmaxPFK * catp * cf6p / ((catp + KPFKatps * (1 + cadp / KPFKadpc)) * (cf6p + KPFKf6ps * (1 + cpep / KPFKpep + cadp / KPFKadpb + camp / KPFKampb) / (1 + cadp / KPFKadpa + camp / KPFKampa)) * (1 + LPFK / pow(1 + cf6p * (1 + cadp / KPFKadpa + camp / KPFKampa) / (KPFKf6ps * (1 + cpep / KPFKpep + cadp / KPFKadpb + camp / KPFKampb)), nPFK))) | |||
| vPG | PG dilution | cpg = ∅ cytosol * Dil * cpg | |||
| vPG3 | PG3 degradation | cpg3 = ∅ cytosol * Dil * cpg3 | |||
| vPGDH | 6-Phosphogluconate dehydrogenase | cpg > cribu5p cytosol * rmaxPGDH * cpg * cnadp / ((cpg + KPGDHpg) * (cnadp + KPGDHnadp * (1 + cnadph / KPGDHnadphinh) * (1 + catp / KPGDHatpinh))) | |||
| vPGI | Glucose-6-phosphate isomerase | cg6p = cf6p cytosol * rmaxPGI * (cg6p - cf6p / KPGIeq) / (KPGIg6p * (1 + cf6p / (KPGIf6p * (1 + cpg / KPGIf6ppginh)) + cpg / KPGIg6ppginh) + cg6p) | |||
| vPGK | Phosphoglycerate kinase | cpgp = cpg3 cytosol * rmaxPGK * (cadp * cpgp - catp * cpg3 / KPGKeq) / ((KPGKadp * (1 + catp / KPGKatp) + cadp) * (KPGKpgp * (1 + cpg3 / KPGKpg3) + cpgp)) | |||
| vPGM | Phosphoglucomutase | cg6p = cg1p cytosol * rmaxPGM * (cg6p - cg1p / KPGMeq) / (KPGMg6p * (1 + cg1p / KPGMg1p) + cg6p) | |||
| vPGP | PGP degradation | cpgp = ∅ cytosol * Dil * cpgp | |||
| vPK | Pyruvate kinase | cpep > cpyr cytosol * rmaxPK * cpep * pow(cpep / KPKpep + 1, nPK - 1) * cadp / (KPKpep * (LPK * pow((1 + catp / KPKatp) / (cfdp / KPKfdp + camp / KPKamp + 1), nPK) + pow(cpep / KPKpep + 1, nPK)) * (cadp + KPKadp)) | |||
| vPPK | Ribose phosphate pyrophosphokinase | crib5p > ∅ cytosol * rmaxRPPK * crib5p / (KRPPKrib5p + crib5p) | |||
| vPTS | Phosphotransferase system | cglcex + cpep > cg6p + cpyr extracellular * rmaxPTS * cglcex * (cpep / cpyr) / ((KPTSa1 + KPTSa2 * (cpep / cpyr) + KPTSa3 * cglcex + cglcex * (cpep / cpyr)) * (1 + pow(cg6p, nPTSg6p) / KPTSg6p)) | |||
| vR5PI | Ribose-phosphate isomerase | cribu5p = crib5p cytosol * rmaxR5PI * (cribu5p - crib5p / KR5PIeq) | |||
| vRIB5P | Rib5P dilution | crib5p = ∅ cytosol * Dil * crib5p | |||
| vRibu5p | Ribu5P dilution | cribu5p = ∅ cytosol * Dil * cribu5p | |||
| vRu5P | Ribulose-phosphate epimerase | cribu5p = cxyl5p cytosol * rmaxRu5P * (cribu5p - cxyl5p / KRu5Peq) | |||
| vSED7P | SED7P dilution | csed7p = ∅ cytosol * Dil * csed7p | |||
| vSynth1 | Synthesis 1 | cpep > ∅ cytosol * rmaxSynth1 * cpep / (KSynth1pep + cpep) | |||
| vSynth2 | Synthesis 2 | cpyr > ∅ cytosol * rmaxSynth2 * cpyr / (KSynth2pyr + cpyr) | |||
| vTA | Transaldolase | cgap + csed7p = cf6p + ce4p cytosol * rmaxTA * (cgap * csed7p - ce4p * cf6p / KTAeq) | |||
| vTIS | Triosephosphate isomerase | cdhap = cgap cytosol * rmaxTIS * (cdhap - cgap / kTISeq) / (kTISdhap * (1 + cgap / kTISgap) + cdhap) | |||
| vTKA | Transketolase a | crib5p + cxyl5p = cgap + csed7p cytosol * rmaxTKa * (crib5p * cxyl5p - csed7p * cgap / KTKaeq) | |||
| vTKB | Transketolase b | ce4p + cxyl5p = cgap + cf6p cytosol * rmaxTKb * (cxyl5p * ce4p - cf6p * cgap / KTKbeq) | |||
| vTRPSYNTH | Tryptophan synthesis | ∅ > cpyr + cgap cytosol * rmaxTrpSynth | |||
| vXYL5P | XYL5P dilution | cxyl5p = ∅ cytosol * Dil * cxyl5p | |||
| vf6P | F6P degradation | cf6p = ∅ cytosol * Dil * cf6p | |||
| vfdP | FDP degradation | cfdp = ∅ cytosol * Dil * cfdp | |||
| vpepCxylase | PEP carboxylase | cpep > ∅ cytosol * rmaxpepCxylase * cpep * (1 + pow(cfdp / KpepCxylasefdp, npepCxylasefdp)) / (KpepCxylasepep + cpep) | |||
| vpg2 | PG2 degradation | cpg2 = ∅ cytosol * Dil * cpg2 | |||
| vpyr | Pyruvate dilution | cpyr = ∅ cytosol * Dil * cpyr | |||
| vrpGluMu | Phosphoglycerate mutase | cpg3 = cpg2 cytosol * rmaxPGluMu * (cpg3 - cpg2 / KPGluMueq) / (KPGluMupg3 * (1 + cpg2 / KPGluMupg2) + cpg3) | |||
| vsersynth | Serine synthesis | cpg3 > ∅ cytosol * rmaxSerSynth * cpg3 / (KSerSynthpg3 + cpg3) |
| Id | Value | |
|---|---|---|
| Dil | 0.0 second inverse | |
| cadp | 0.595 | |
| camp | 0.955 | |
| catp | 4.27 | |
| cnad | 1.47 | |
| cnadh | 0.1 | |
| cnadp | 0.195 | |
| cnadph | 0.062 |
| Id | Value | Reaction | |
|---|---|---|---|
| rmaxPTS | 7829.78 mM per second | vPTS (Phosphotransferase system) | |
| KPTSa1 | 3082.3 | vPTS (Phosphotransferase system) | |
| KPTSa2 | 0.01 | vPTS (Phosphotransferase system) | |
| KPTSa3 | 245.3 dimensionless | vPTS (Phosphotransferase system) | |
| nPTSg6p | 3.66 dimensionless | vPTS (Phosphotransferase system) | |
| KPTSg6p | 2.15 | vPTS (Phosphotransferase system) | |
| rmaxPGI | 650.9878687 mM per second | vPGI (Glucose-6-phosphate isomerase) | |
| KPGIeq | 0.1725 dimensionless | vPGI (Glucose-6-phosphate isomerase) | |
| KPGIg6p | 2.9 | vPGI (Glucose-6-phosphate isomerase) | |
| KPGIf6p | 0.266 | vPGI (Glucose-6-phosphate isomerase) | |
| KPGIf6ppginh | 0.2 | vPGI (Glucose-6-phosphate isomerase) | |
| KPGIg6ppginh | 0.2 | vPGI (Glucose-6-phosphate isomerase) | |
| rmaxPGM | 0.8398242773 mM per second | vPGM (Phosphoglucomutase) | |
| KPGMeq | 0.196 dimensionless | vPGM (Phosphoglucomutase) | |
| KPGMg6p | 1.038 | vPGM (Phosphoglucomutase) | |
| KPGMg1p | 0.0136 | vPGM (Phosphoglucomutase) | |
| rmaxG6PDH | 1.380196955 mM per second | vG6PDH (Glucose-6-phosphate dehydrogenase) | |
| KG6PDHg6p | 14.4 | vG6PDH (Glucose-6-phosphate dehydrogenase) | |
| KG6PDHnadphg6pinh | 6.43 | vG6PDH (Glucose-6-phosphate dehydrogenase) | |
| KG6PDHnadp | 0.0246 | vG6PDH (Glucose-6-phosphate dehydrogenase) | |
| KG6PDHnadphnadpinh | 0.01 | vG6PDH (Glucose-6-phosphate dehydrogenase) | |
| rmaxPFK | 1840.584747 mM per second | vPFK (Phosphofructokinase) | |
| KPFKatps | 0.123 | vPFK (Phosphofructokinase) | |
| KPFKadpc | 4.14 | vPFK (Phosphofructokinase) | |
| KPFKf6ps | 0.325 | vPFK (Phosphofructokinase) | |
| KPFKpep | 3.26 | vPFK (Phosphofructokinase) | |
| KPFKadpb | 3.89 | vPFK (Phosphofructokinase) | |
| KPFKampb | 3.2 | vPFK (Phosphofructokinase) | |
| KPFKadpa | 128.0 | vPFK (Phosphofructokinase) | |
| KPFKampa | 19.1 | vPFK (Phosphofructokinase) | |
| LPFK | 5629067.0 dimensionless | vPFK (Phosphofructokinase) | |
| nPFK | 11.1 dimensionless | vPFK (Phosphofructokinase) | |
| rmaxTA | 10.87164108 per mM per second | vTA (Transaldolase) | |
| KTAeq | 1.05 dimensionless | vTA (Transaldolase) | |
| rmaxTKa | 9.473384783 per mM per second | vTKA (Transketolase a) | |
| KTKaeq | 1.2 dimensionless | vTKA (Transketolase a) | |
| rmaxTKb | 86.55855855 per mM per second | vTKB (Transketolase b) | |
| KTKbeq | 10.0 dimensionless | vTKB (Transketolase b) | |
| rmaxMurSynth | 0.0 mM per second | vMURSyNTH (Mureine synthesis) | |
| rmaxALDO | 17.41464425 mM per second | vALDO (Aldolase) | |
| kALDOeq | 0.144 | vALDO (Aldolase) | |
| kALDOfdp | 1.75 | vALDO (Aldolase) | |
| kALDOgap | 0.088 | vALDO (Aldolase) | |
| VALDOblf | 2.0 dimensionless | vALDO (Aldolase) | |
| kALDOdhap | 0.088 | vALDO (Aldolase) | |
| kALDOgapinh | 0.6 | vALDO (Aldolase) | |
| rmaxGAPDH | 921.5942861 mM per second | vGAPDH (Glyceraldehyde-3-phosphate dehydrogenase) | |
| KGAPDHeq | 0.63 dimensionless | vGAPDH (Glyceraldehyde-3-phosphate dehydrogenase) | |
| KGAPDHgap | 0.683 | vGAPDH (Glyceraldehyde-3-phosphate dehydrogenase) | |
| KGAPDHpgp | 0.0000104 | vGAPDH (Glyceraldehyde-3-phosphate dehydrogenase) | |
| KGAPDHnad | 0.252 | vGAPDH (Glyceraldehyde-3-phosphate dehydrogenase) | |
| KGAPDHnadh | 1.09 | vGAPDH (Glyceraldehyde-3-phosphate dehydrogenase) | |
| rmaxTIS | 68.67474392 mM per second | vTIS (Triosephosphate isomerase) | |
| kTISeq | 1.39 dimensionless | vTIS (Triosephosphate isomerase) | |
| kTISdhap | 2.8 | vTIS (Triosephosphate isomerase) | |
| kTISgap | 0.3 | vTIS (Triosephosphate isomerase) | |
| rmaxTrpSynth | 0.001037 mM per second | vTRPSYNTH (Tryptophan synthesis) | |
| rmaxG3PDH | 0.01162042696 mM per second | vG3PDH (Glycerol-3-phosphate dehydrogenase) | |
| KG3PDHdhap | 1.0 | vG3PDH (Glycerol-3-phosphate dehydrogenase) | |
| rmaxPGK | 3021.773771 mM per second | vPGK (Phosphoglycerate kinase) | |
| KPGKeq | 1934.4 dimensionless | vPGK (Phosphoglycerate kinase) | |
| KPGKadp | 0.185 | vPGK (Phosphoglycerate kinase) | |
| KPGKatp | 0.653 | vPGK (Phosphoglycerate kinase) | |
| KPGKpgp | 0.0468 | vPGK (Phosphoglycerate kinase) | |
| KPGKpg3 | 0.473 | vPGK (Phosphoglycerate kinase) | |
| rmaxSerSynth | 0.025712107 mM per second | vsersynth (Serine synthesis) | |
| KSerSynthpg3 | 1.0 | vsersynth (Serine synthesis) | |
| rmaxPGluMu | 89.04965407 mM per second | vrpGluMu (Phosphoglycerate mutase) | |
| KPGluMueq | 0.188 dimensionless | vrpGluMu (Phosphoglycerate mutase) | |
| KPGluMupg3 | 0.2 | vrpGluMu (Phosphoglycerate mutase) | |
| KPGluMupg2 | 0.369 | vrpGluMu (Phosphoglycerate mutase) | |
| rmaxENO | 330.4476151 mM per second | vENO (Enolase) | |
| KENOeq | 6.73 | vENO (Enolase) | |
| KENOpg2 | 0.1 | vENO (Enolase) | |
| KENOpep | 0.135 | vENO (Enolase) | |
| rmaxPK | 0.06113150238 mM per second | vPK (Pyruvate kinase) | |
| KPKpep | 0.31 | vPK (Pyruvate kinase) | |
| nPK | 4.0 dimensionless | vPK (Pyruvate kinase) | |
| LPK | 1000.0 dimensionless | vPK (Pyruvate kinase) | |
| KPKatp | 22.5 | vPK (Pyruvate kinase) | |
| KPKfdp | 0.19 | vPK (Pyruvate kinase) | |
| KPKamp | 0.2 | vPK (Pyruvate kinase) | |
| KPKadp | 0.26 | vPK (Pyruvate kinase) | |
| rmaxpepCxylase | 0.1070205858 mM per second | vpepCxylase (PEP carboxylase) | |
| KpepCxylasefdp | 0.7 | vpepCxylase (PEP carboxylase) | |
| npepCxylasefdp | 4.21 dimensionless | vpepCxylase (PEP carboxylase) | |
| KpepCxylasepep | 4.07 | vpepCxylase (PEP carboxylase) | |
| rmaxSynth1 | 0.01953897003 mM per second | vSynth1 (Synthesis 1) | |
| KSynth1pep | 1.0 | vSynth1 (Synthesis 1) | |
| rmaxSynth2 | 0.07361855055 mM per second | vSynth2 (Synthesis 2) | |
| KSynth2pyr | 1.0 | vSynth2 (Synthesis 2) | |
| rmaxDAHPS | 0.1079531227 mM per second | vDAHPS (DAHP synthesis) | |
| nDAHPSe4p | 2.6 dimensionless | vDAHPS (DAHP synthesis) | |
| nDAHPSpep | 2.2 dimensionless | vDAHPS (DAHP synthesis) | |
| KDAHPSe4p | 0.035 | vDAHPS (DAHP synthesis) | |
| KDAHPSpep | 0.0053 | vDAHPS (DAHP synthesis) | |
| rmaxPDH | 270.27734 mM per second | vPDH (Pyruvate dehydrogenase) | |
| nPDH | 3.68 dimensionless | vPDH (Pyruvate dehydrogenase) | |
| KPDHpyr | 1159.0 | vPDH (Pyruvate dehydrogenase) | |
| Ki_PDH_accoa | 0.0222222 | vPDH (Pyruvate dehydrogenase) | |
| rmaxMetSynth | 0.0022627 mM per second | vMethSynth (Methionine synthesis) | |
| rmaxPGDH | 16.23235977 mM per second | vPGDH (6-Phosphogluconate dehydrogenase) | |
| KPGDHpg | 37.5 | vPGDH (6-Phosphogluconate dehydrogenase) | |
| KPGDHnadp | 0.0506 | vPGDH (6-Phosphogluconate dehydrogenase) | |
| KPGDHnadphinh | 0.0138 | vPGDH (6-Phosphogluconate dehydrogenase) | |
| KPGDHatpinh | 208.0 | vPGDH (6-Phosphogluconate dehydrogenase) | |
| rmaxR5PI | 4.83841193 second inverse | vR5PI (Ribose-phosphate isomerase) | |
| KR5PIeq | 4.0 dimensionless | vR5PI (Ribose-phosphate isomerase) | |
| rmaxRu5P | 6.739029475 second inverse | vRu5P (Ribulose-phosphate epimerase) | |
| KRu5Peq | 1.4 dimensionless | vRu5P (Ribulose-phosphate epimerase) | |
| rmaxRPPK | 0.01290045226 mM per second | vPPK (Ribose phosphate pyrophosphokinase) | |
| KRPPKrib5p | 0.1 | vPPK (Ribose phosphate pyrophosphokinase) | |
| rmaxG1PAT | 0.007525458026 mM per second | vG1PAT (Glucose-1-phosphate adenyltransferase) | |
| KG1PATfdp | 0.119 | vG1PAT (Glucose-1-phosphate adenyltransferase) | |
| nG1PATfdp | 1.2 | vG1PAT (Glucose-1-phosphate adenyltransferase) | |
| KG1PATatp | 4.42 | vG1PAT (Glucose-1-phosphate adenyltransferase) | |
| KG1PATg1p | 3.2 | vG1PAT (Glucose-1-phosphate adenyltransferase) | |
| cfeed_glc | 110.96 | vEXTER (Extracellular glucose kinetics) | |
| rmaxACCOAC | 0.04634 mM per second | ACCOAC | |
| K_ACCOAC_accoa | 0.0003 | ACCOAC | |
| Ki_ACCOAC_malcoa | 0.1 | ACCOAC | |
| rmaxSynth3 | 0.284 mM per second | Synth3 (Synthesis 3) | |
| KSynth3accoa | 1.0 | Synth3 (Synthesis 3) | |
| rmaxSynth4 | 0.092372 mM per second | Synth4 (Synthesis 4) | |
| KSynth4malcoa | 1.0 | Synth4 (Synthesis 4) | |
| E_4CL | 100.0 | R4CL | |
| kcat_4CL | 9.572 | R4CL | |
| Km_4CL | 0.026 | R4CL | |
| E_DCS | 100.0 | DCS | |
| kcat_DCS | 0.01343 | DCS | |
| Km_DCS_fercoa | 0.046 | DCS | |
| Km_DCS_malcoa | 0.0084 | DCS | |
| n_DCS_fercoa | 1.8 | DCS | |
| E_CURS | 100.0 | CURS | |
| kcat_CURS | 0.02163 | CURS | |
| Km_CURS_fercoa | 0.018 | CURS | |
| Km_CURS_ferdicoa | 0.018 | CURS | |
| k_FER_t | 1000.0 second inverse | FER_t | |
| Keq_FER_t | 1.0 dimensionless | FER_t | |
| k_CUR_t | 1000.0 second inverse | CUR_t | |
| Keq_CUR_t | 1.0 dimensionless | CUR_t | |
| cfeed_fer | 500.0 | EX_FER |
| Definition |
|---|
| Definition |
|---|
| Definition |
|---|
| Definition |
|---|
| Trigger | Assignments |
|---|